Reaction: Extracellular lipopolysaccharide group O:42 with a long O antigen polysaccharide [side 1] = Extracellular lipopolysaccharide group O:42 with a long O antigen polysaccharide [side 2]
Mass and charge balanced. Transport between compartments.
Compounds:
- Extracellular lipopolysaccharide group O:42 with a long O antigen polysaccharide (MNXM1092132; biggM:LPS42__L)

The same reaction in each source database:
- BiGG: Extracellular lipopolysaccharide group O:42 with a long O antigen polysaccharide [model boundary] = Extracellular lipopolysaccharide group O:42 with a long O antigen polysaccharide [extracellular]
- BiGG: Extracellular lipopolysaccharide group O:42 with a long O antigen polysaccharide [extracellular] = Extracellular lipopolysaccharide group O:42 with a long O antigen polysaccharide [periplasm]

Names: Lipopolysaccharide with a long O-antigenconsisting of 15 repeat unitsgroup O:42 export; Lipopolysaccharide with long O-antigen consisting of 25 repeat units group O:42 lpt translocase via ATP binding cassette

Source identifiers: BiGG EX_LPS42__L_e, BiGG LPS42TL
MetaNetX MNXR156518
